Swainston2016 - Reconstruction of human metabolic network (Recon 2.2) (BioModels MODEL1603150001): O-glycan synthesis
Organism: Homo sapiens
15 reactions and 23 genes.

1. GalNAc transferase, Golgi apparatus, EC 2.4.1.41
   UDP-N-acetyl-D-galactosamine(2-) + protein-linked serine or threonine residue (O-glycosylation site) -> H+ + UDP(3-) + 0.2 Tn antigen  (Golgi apparatus)
   Genes: GALNT10 or GALNT11 or GALNT12 or GALNT15 or GALNT14 or GALNT13 or GALNT1 or GALNT2 or GALNT3 or GALNT4 or GALNT5 or GALNT6 or GALNT7 or GALNT8 or GALNT9
   Evidence: PMID 10767557, 12417297, 12507512, 12634319, 15147861, 9765313

2. Core 3 beta-GlcNAc-transferase, Golgi apparatus, EC 2.4.1.147
   UDP-N-acetyl-alpha-D-glucosamine(2-) + Tn antigen -> H+ + UDP(3-) + Core 3  (Golgi apparatus)
   Genes: B3GNT6
   Evidence: PMID 11821425

3. Core 4 beta6-GalNAc-transferase, Golgi apparatus, EC 2.4.1.148
   UDP-N-acetyl-alpha-D-glucosamine(2-) + Core 3 -> H+ + UDP(3-) + Core 4  (Golgi apparatus)
   Genes: GCNT3
   Evidence: PMID 9915862

4. Core 5 alpha-GalNAc-transferase, Golgi apparatus
   UDP-N-acetyl-D-galactosamine(2-) + Tn antigen -> H+ + UDP(3-) + Core 5  (Golgi apparatus)
   Note: EC 2.4.1.- NCD

5. Core 6 beta-GlcNAc-transferase A, Golgi apparatus, EC 2.4.1.102
   UDP-N-acetyl-alpha-D-glucosamine(2-) + Tn antigen -> H+ + UDP(3-) + Core 6  (Golgi apparatus)
   Genes: GCNT1
   Evidence: PMID 9915862

6. N-acetylgalactosamine 4-beta-galactosyltransferase, Golgi apparatus
   UDP-D-galactose(2-) + Core 6 -> H+ + UDP(3-) + F1alpha  (Golgi apparatus)
   Note: EC 2.4.1.- NCD

7. Core 7 alpha-GalNAc-transferase, Golgi apparatus
   UDP-N-acetyl-D-galactosamine(2-) + Tn antigen -> H+ + UDP(3-) + Core 7  (Golgi apparatus)
   Note: EC 2.4.1.- NCD

8. N-acetylgalactosamine 3-alpha-galactosyltransferase, Golgi apparatus
   UDP-D-galactose(2-) + Tn antigen -> H+ + UDP(3-) + Core 8  (Golgi apparatus)
   Note: EC 2.4.1.- NCD

9. N-acetylgalactosamine 3-beta-galactosyltransferase, Golgi apparatus, EC 2.4.1.122
   UDP-D-galactose(2-) + Tn antigen -> H+ + UDP(3-) + T antigen (core 1)  (Golgi apparatus)
   Genes: C1GALT1
   Evidence: PMID 11677243

10. alpha 1,4-N-acetylglucosaminyltransferase, Golgi apparatus
   T antigen (core 1) + UDP-N-acetyl-alpha-D-glucosamine(2-) -> H+ + UDP(3-) + GlcNAc-alpha-1,4-Core 1  (Golgi apparatus)
   Genes: A4GNT
   Evidence: PMID 10430883
   Note: EC 2.4.1.- NCD

11. Core 2 acetylglucosaminyltransferase, Golgi apparatus, EC 2.4.1.102
   T antigen (core 1) + UDP-N-acetyl-alpha-D-glucosamine(2-) -> H+ + UDP(3-) + Core 2  (Golgi apparatus)
   Genes: GCNT4 or GCNT1 or GCNT3
   Evidence: PMID 10753916, 9915862

12. alpha 1,4-N-acetylglucosaminyltransferase, Golgi apparatus
   UDP-N-acetyl-alpha-D-glucosamine(2-) + Core 2 -> H+ + UDP(3-) + GlcNAc-alpha-1,4-Core 2  (Golgi apparatus)
   Genes: A4GNT
   Evidence: PMID 10430883
   Note: EC 2.4.1.- NCD

13. beta-galactoside alpha-2,3-sialyltransferase (T antigen), EC 2.4.99.4
   T antigen (core 1) + CMP-N-acetyl-beta-neuraminate(2-) -> H+ + CMP(2-) + sialyl-T antigen  (Golgi apparatus)
   Genes: ST3GAL1
   Evidence: PMID 10504389, 8027041

14. alpha-N-acetylgalactosaminide alpha-2,6-sialyltransferase, EC 2.4.99.3
   CMP-N-acetyl-beta-neuraminate(2-) + sialyl-T antigen -> H+ + CMP(2-) + disialyl-T antigen  (Golgi apparatus)
   Genes: ST6GALNAC1
   Evidence: PMID 10536037

15. alpha-N-acetylgalactosaminide alpha-2,6-sialyltransferase, EC 2.4.99.3
   CMP-N-acetyl-beta-neuraminate(2-) + Tn antigen -> H+ + CMP(2-) + sialyl-Tn antigen  (Golgi apparatus)
   Genes: ST6GALNAC1